Regulon: CopR regulon
Species: Lactobacillus rhamnosus GG
Database: RegPrecise 3
Biological process: Copper homeostasis
Effector: Copper ion, (Cu2+)
Regulator family: CopY
Regulator locus tag: LGG_01802
Regulog: CopR - Lactobacillaceae
Regulator type: Transcription factor
Regulation mode: repressor
Size: 2 genes in 1 operons
Method: comparative genomics reconstruction; positions are relative to the first gene's start codon

Regulated operons:
Operon copR-copB
  Sites: TCGTTTACAGTTGTAAATTA at -59 (score 5); AAGATTACAAGTGTAAACGG at -29 (score 6.2)
  copR (LGG_01802): Copper transport transcriptional regulator CopR, CopY family
  copB (LGG_01801): Copper-translocating P-type ATPase (EC 3.6.3.4)
